Septacidin
KEGG compound C15754

[Properties]
* Formula: C30H51N7O7
* Exact mass: 621.385
* Mol weight: 621.7686
* Type: PKNRP
* Organism: Streptomyces fibriatus

[Cross-references]
* CAS: 62362-59-8
* PubChem: 47205080
* ChEBI: 80082
* NIKKAJI: J60.514J
